A mathematical model (Homo sapiens)

Compartments: compartment_1 (size 1)

Species
- TF: initial 2.5e-11; UniProt P13726 F3
- TF_VII: initial 0; UniProt P08709 F7; UniProt P13726 F3
- VII: initial 1e-08; UniProt P08709 F7
- TF_VIIa: initial 0; UniProt P13726 F3; UniProt P08709 F7
- VIIa: initial 1e-10; UniProt P08709 F7
- Xa: initial 0; UniProt P00742 F10
- IIa: initial 0; UniProt P00734 F2
- TF_VIIa_X: initial 0; UniProt P00742 F10; UniProt P13726 F3; UniProt P08709 F7
- X: initial 1.6e-07; UniProt P00742 F10
- TF_VIIa_Xa: initial 0; UniProt P00742 F10; UniProt P08709 F7; UniProt P13726 F3
- IX: initial 9e-08; UniProt P00740 F9
- TF_VIIa_IX: initial 0; UniProt P00740 F9; UniProt P13726 F3; UniProt P08709 F7
- IXa: initial 0; UniProt P00740 F9
- II: initial 1.4e-06; UniProt P00734 F2
- VIII: initial 7e-10; UniProt P00451 F8
- VIIIa: initial 0; UniProt P00451 F8
- IXa_VIIIa: initial 0; UniProt P00451 F8; UniProt P00740 F9
- IXa_VIIIa_X: initial 0; UniProt P00742 F10; UniProt P00740 F9; UniProt P00451 F8
- VIIIa1_L: initial 0; UniProt P00451 F8
- VIIIa2: initial 0; UniProt P00451 F8
- V: initial 2e-08; UniProt P12259 F5
- Va: initial 0; UniProt P12259 F5
- Xa_Va: initial 0; UniProt P12259 F5; UniProt P00742 F10
- Xa_Va_II: initial 0; UniProt P00734 F2; UniProt P00742 F10; UniProt P12259 F5
- mIIa: initial 0; UniProt P00734 F2
- TFPI: initial 2.5e-09; UniProt P10646 TFPI
- Xa_TFPI: initial 0; UniProt P10646 TFPI; UniProt P00742 F10
- TF_VIIa_Xa_TFPI: initial 0; UniProt P00742 F10; UniProt P13726 F3; UniProt P10646 TFPI; UniProt P08709 F7
- ATIII: initial 3.4e-06; UniProt P01008 SERPINC1
- Xa_ATIII: initial 0; UniProt P00742 F10; UniProt P01008 SERPINC1
- mIIa_ATIII: initial 0; UniProt P01008 SERPINC1; UniProt P00734 F2
- IXa_ATIII: initial 0; UniProt P00740 F9; UniProt P01008 SERPINC1
- IIa_ATIII: initial 0; UniProt P00734 F2; UniProt P01008 SERPINC1
- TF_VIIa_ATIII: initial 0; UniProt P08709 F7; UniProt P01008 SERPINC1; UniProt P13726 F3
- Fpx: initial 0
- Riva: initial 0
- Riva:Xa: symbol Riva_Xa; initial 0
- Riva:Xa_Va: symbol Riva_Xa_Va; initial 0
- Fpx:ATIII: symbol Fpx_ATIII; initial 0
- Fpx:ATIII:Xa: symbol Fpx_ATIII_Xa; initial 0
- Fpx:ATIII:IXa: symbol Fpx_ATIII_IXa; initial 0
- Fpx:ATIII:mIIa: symbol Fpx_ATIII_mIIa; initial 0
- Fpx:ATIII:TF_VIIa: symbol Fpx_ATIII_TF_VIIa; initial 0
- Fpx:ATIII:Xa_Va: symbol Fpx_ATIII_Xa_Va; initial 0
- Fpx:ATIII:IIa: symbol Fpx_ATIII_IIa; initial 0

Reactions
1. R1: TF + VII <=> TF_VII
   rate = compartment_1 * (k2 * TF * VII - k1 * TF_VII)
2. R2: TF + VIIa <=> TF_VIIa
   rate = compartment_1 * (k4 * TF * VIIa - k3 * TF_VIIa)
3. R3: TF_VIIa + VII => TF_VIIa + VIIa
   rate = compartment_1 * k5 * TF_VIIa * VII
4. R4: Xa + VII => Xa + VIIa
   rate = compartment_1 * k6 * Xa * VII
5. R5: IIa + VII => IIa + VIIa
   rate = compartment_1 * k7 * IIa * VII
6. R6: TF_VIIa + X <=> TF_VIIa_X
   rate = compartment_1 * (k9 * TF_VIIa * X - k8 * TF_VIIa_X)
7. R7: TF_VIIa + Xa <=> TF_VIIa_Xa
   rate = compartment_1 * (k12 * TF_VIIa * Xa - k11 * TF_VIIa_Xa)
8. R8: TF_VIIa + IX <=> TF_VIIa_IX
   rate = compartment_1 * (k14 * TF_VIIa * IX - k13 * TF_VIIa_IX)
9. R9: Xa + II => Xa + IIa
   rate = compartment_1 * k16 * Xa * II
10. R10: IIa + VIII => IIa + VIIIa
   rate = compartment_1 * k17 * IIa * VIII
11. R11: IXa + VIIIa <=> IXa_VIIIa
   rate = compartment_1 * (k19 * IXa * VIIIa - k18 * IXa_VIIIa)
12. R12: IXa_VIIIa + X <=> IXa_VIIIa_X
   rate = compartment_1 * (k21 * IXa_VIIIa * X - k20 * IXa_VIIIa_X)
13. R13: VIIIa <=> VIIIa1_L + VIIIa2
   rate = compartment_1 * (k24 * VIIIa - k23 * VIIIa1_L * VIIIa2)
14. R14: IXa_VIIIa_X => VIIIa1_L + VIIIa2 + X + IXa
   rate = compartment_1 * k25 * IXa_VIIIa_X
15. R15: IXa_VIIIa => VIIIa1_L + VIIIa2 + IXa
   rate = compartment_1 * k25 * IXa_VIIIa
16. R16: IIa + V => IIa + Va
   rate = compartment_1 * k26 * IIa * V
17. R17: Xa + Va <=> Xa_Va
   rate = compartment_1 * (k28 * Xa * Va - k27 * Xa_Va)
18. R18: Xa_Va + II <=> Xa_Va_II
   rate = compartment_1 * (k30 * Xa_Va * II - k29 * Xa_Va_II)
19. R19: mIIa + Xa_Va => IIa + Xa_Va
   rate = compartment_1 * k32 * mIIa * Xa_Va
20. R20: Xa + TFPI <=> Xa_TFPI
   rate = compartment_1 * (k34 * Xa * TFPI - k33 * Xa_TFPI)
21. R21: TF_VIIa_Xa + TFPI <=> TF_VIIa_Xa_TFPI
   rate = compartment_1 * (k36 * TF_VIIa_Xa * TFPI - k35 * TF_VIIa_Xa_TFPI)
22. R22: TF_VIIa + Xa_TFPI => TF_VIIa_Xa_TFPI
   rate = compartment_1 * k37 * TF_VIIa * Xa_TFPI
23. R23: Xa + ATIII => Xa_ATIII
   rate = compartment_1 * k38 * Xa * ATIII
24. R24: mIIa + ATIII => mIIa_ATIII
   rate = compartment_1 * k39 * mIIa * ATIII
25. R25: IXa + ATIII => IXa_ATIII
   rate = compartment_1 * k40 * IXa * ATIII
26. R26: IIa + ATIII => IIa_ATIII
   rate = compartment_1 * k41 * IIa * ATIII
27. R27: TF_VIIa + ATIII => TF_VIIa_ATIII
   rate = compartment_1 * k42 * TF_VIIa * ATIII
28. R6b: TF_VIIa_X => TF_VIIa_Xa
   rate = compartment_1 * k10 * TF_VIIa_X
29. R8b: TF_VIIa_IX => TF_VIIa + IXa
   rate = compartment_1 * k15 * TF_VIIa_IX
30. R12b: IXa_VIIIa_X => IXa_VIIIa + Xa
   rate = compartment_1 * k22 * IXa_VIIIa_X
31. R18b: Xa_Va_II => Xa_Va + mIIa
   rate = compartment_1 * k31 * Xa_Va_II
32. Inhib_01: Fpx:ATIII + Xa => Fpx:ATIII:Xa
   rate = compartment_1 * Inhib_01_kon * Fpx_ATIII * Xa
33. Inhib_02: Fpx:ATIII + IXa => Fpx:ATIII:IXa
   rate = compartment_1 * Inhib_02_kon * Fpx_ATIII * IXa
34. Inhib_03: Fpx:ATIII + mIIa => Fpx:ATIII:mIIa
   rate = compartment_1 * Inhib_03_kon * Fpx_ATIII * mIIa
35. Inhib_04: Fpx:ATIII + TF_VIIa => Fpx:ATIII:TF_VIIa
   rate = compartment_1 * Inhib_04_kon * Fpx_ATIII * TF_VIIa
36. Inhib_05: Fpx:ATIII + Xa_Va => Fpx:ATIII:Xa_Va
   rate = compartment_1 * Inhib_05_kon * Fpx_ATIII * Xa_Va
37. Inhib_06: Fpx:ATIII + IIa => Fpx:ATIII:IIa
   rate = compartment_1 * Inhib_06_kon * Fpx_ATIII * IIa
38. Inhib_07: Riva + Xa <=> Riva:Xa
   rate = compartment_1 * (Inhib_07_kon * Riva * Xa - Inhib_07_koff * Riva_Xa)
39. Inhib_08: Riva + Xa_Va <=> Riva:Xa_Va
   rate = compartment_1 * (Inhib_08_kon * Riva * Xa_Va - Inhib_08_koff * Riva_Xa_Va)
40. Inhib_00: Fpx + ATIII <=> Fpx:ATIII
   rate = compartment_1 * (Inhib_00_kon * Fpx * ATIII - Inhib_00_koff * Fpx_ATIII)

Rules and equations
- time_minutes = time / 60

Parameters
k1 = 0.0031; k2 = 3.2e+06; k3 = 0.0031; k4 = 2.3e+07; k5 = 440000; k6 = 1.3e+07; k7 = 23000; k8 = 1.05; k9 = 2.5e+07; k10 = 6; k11 = 19; k12 = 2.2e+07
k13 = 2.4; k14 = 1e+07; k15 = 1.8; k16 = 7500; k17 = 2e+07; k18 = 0.005; k19 = 1e+07; k20 = 0.001; k21 = 1e+08; k22 = 8.2; k23 = 22000; k24 = 0.006
k25 = 0.001; k26 = 2e+07; k27 = 0.2; k28 = 4e+08; k29 = 103; k30 = 1e+08; k31 = 63.5; k32 = 1.5e+07; k33 = 0.00036; k34 = 900000; k35 = 0.00011; k36 = 3.2e+08
k37 = 5e+07; k38 = 1500; k39 = 7100; k40 = 490; k41 = 7100; k42 = 230; Inhib_01_kon = 710000; Inhib_02_kon = 31000; Inhib_03_kon = 7100; Inhib_04_kon = 230; Inhib_05_kon = 8600; Inhib_06_kon = 14000
Inhib_07_kon = 1e+08; Inhib_07_koff = 0.04; Inhib_08_kon = 1e+08; Inhib_08_koff = 0.21; Inhib_00_kon = 1e+08; Inhib_00_koff = 3.6

This is Orfeo2010 - Simulating the effects of fondaparinux and Rivaroxaban on thrombin generation (BioModels MODEL1807240001).

Organism: Homo sapiens
Publication: PMID 20492473
Annotated as: GO:0007596

Reused mathematical model (Hockin et al., 2002) of blood coagulation simulating the effects of coagulation factor inhibitors, fondaparinux (synthetic heparin) and Rivaroxaban. Fondaparinux (Fpx) simulated to reversibly bind with ATIII before irreversibly binding to Xa, IXa, mIIa, TF:VIIa, Xa:Va and IIa. Rivaroxaban simulated to bind reversibly to Xa and Xa:Va.
Publication: Anticoagulation by factor Xa inhibitors. | Orfeo T, Butenas S, Brummel-Ziedins KE, Gissel M, Mann KG | Journal of thrombosis and haemostasis : JTH , 8/ 2010 , Volume 8 , Issue 8 , pages: 1745-1753 , PubMed ID: 20492473 | Department of Biochemistry, University of Vermont, Colchester, VT, USA. | Therapeutic agents that regulate blood coagulation are critical to the management of thrombotic disorders, with the selective targeting of factor (F) Xa emerging as a promising approach.To assess anticoagulant strategies targeting FXa.A deterministic computational model of tissue factor (Tf)-initiated thrombin generation and two empirical experimental systems (a synthetic coagulation proteome reconstruction using purified proteins and a whole blood model) were used to evaluate clinically relevant examples of the two available types of FXa-directed anticoagulants [an antithrombin (AT)-dependent agent, fondaparinux, and an AT-independent inhibitor, Rivaroxaban] in experimental regimens relevant to long-term (suppression of new Tf-initiated events) and acute (suppression of ongoing coagulation processes) clinical applications.Computational representations of each anticoagulant's efficacy in suppressing thrombin generation over a range of anticoagulant concentrations in both anticoagulation regimens were validated by results from corresponding empirical reconstructions and were consistent with those recommended for long-term and acute clinical applications, respectively. All three model systems suggested that Rivaroxaban would prove more effective in the suppression of an ongoing coagulation process than fondaparinux, reflecting its much higher reactivity toward the prothrombinase complex.The success of fondaparinux in acute settings in vivo is not explained solely by its properties as an FXa inhibitor. We have reported that FIXa contributes to the long-term capacity of clot-associated catalysts to restart a coagulation process, suggesting that the enhanced anti-FIXa activity of fondaparinux-AT may be critical to its success in acute settings in vivo.